Organism: Homo sapiens

Regulation collected from pathway and interaction resources:
hsa-miR-485-5p targets the mRNA of [this gene product] [miRTarBase; PMID 31554697]

Intercellular roles and location: intracellular, transmembrane, transmembrane predicted

Target: UGT2B10
Identifier: P36537
Protein name: UDP-glucuronosyltransferase 2B10